AGRP (Homo sapiens): relations recorded in Comparative Toxicogenomics Database

AGRP is affected by Arsenic [PMID 25304211]; Rosiglitazone [PMID 25596134, 25788674]; benzo[a]pyrene [PMID 21839799, 22316170]; cadmium atom [PMID 31738976]; copper(II) sulfate [PMID 19549813]; dimethyl sulfoxide [PMID 24834073].